Pathway figure: TLR8 couples SOCS-1 and restrains TLR7-mediated antiviral immunity exacerbating West Nile virus infection in mice
Paper: TLR8 couples SOCS-1 and restrains TLR7-mediated antiviral immunity exacerbating West Nile virus infection in mice. Amber M. Paul, et al. J Immunol. ;197(11):4425-4435. PMC5123688, Figure 6
Text mining of the figure suggests these Homo sapiens genes: TLR8, TERT, BAX

Caption: Representative image of wild-type and Tlr8−/− mice cells that are infected with WNV and the proposed mechanism of signaling. In wild-type cells infected with WNV, TLR8 signaling results in increased SOCS-1, which negatively regulates antiviral immunity via direct STAT-1 inhibition () or possibly through ISG-56 inhibition, which results in increased viral load, triggering the p53-Bax-dependant apoptosis pathway (, ). Conversely, in TLR8 deficient cells (Tlr8−/−) SOCS-1 is not adequately induced, therefore antiviral immunity is minimally inhibited, resulting in increased Isg-56, Irf7, and Tlr7 expression, which ultimately amplifies the TLR7 signaling pathway, while successfully controlling viral load and reducing virus-induced apoptosis. The non-canonical function of SOCS-1 directly binding to TLR8 and not TLR7, in both mock and TLR7 and TLR8 stimulated cells, is yet to be further elucidated.
